Curated chemical-gene interactions, Comparative Toxicogenomics Database
Organism: Pimephales promelas

Effects on cell and tissue processes:
- [N-(1,3-dimethylbutyl)-N'-phenyl-p-phenylenediamine quinone affects phospholipid metabolic process] which results in decreased abundance of the compound, in Liver (PMID 37451416)

Compound: Phosphorylcholine (MeSH D010767)
